Cardiomyopathy-associated protein 5 (gene CMYA5, UniProt Q8N3K9, HMDBP14187); also called Dystrobrevin-binding protein 2, Genethonin-3, Myospryn, SPRY domain-containing protein 2, Tripartite motif-containing protein 76

Organism: Homo sapiens
Specific function: May serve as an anchoring protein that mediates the subcellular compartmentation of protein kinase A (PKA) via binding to PRKAR2A (By similarity). May function as a repressor of calcineurin-mediated transcriptional activity. May attenuate calcineurin ability to induce slow-fiber gene program in muscle and may negatively modulate skeletal muscle regeneration (By similarity). Plays a role in the assembly of ryanodine receptor (RYR2) clusters in striated muscle (By similarity).
Domains: fn3 (PF00041)

Associated metabolites
ryanodine

Gene Ontology
Cellular component: intracellular membrane-bounded organelle; perinuclear region of cytoplasm; nucleus; plasma membrane; M band; sarcoplasmic reticulum; cytosol; nuclear speck

References
PMID 14702039, PMID 15489334, PMID 17974005, PMID 15372022, PMID 11297942, PMID 14688250, PMID 17872945, PMID 20634290